Activation of the integrated stress response via activation of EIF2AK1/HRI by DELE1 in response to iron deficiency (Human)
Organism: Homo sapiens
Type: Gene Ontology causal activity model

Activities:
1. protein serine/threonine kinase activator activity, enabled by DELE1 [direct assay: PMID 37327776]
   input: EIF2AK1 [PMID 37327776]
   occurs in: mitochondrial outer membrane [PMID 37327776]
   part of: HRI-mediated signaling (part of response to iron ion starvation) [PMID 37327776]
   directly positively regulates (+) step 2 (EIF2AK1 eukaryotic translation initiation factor 2alpha kinase activity) [direct assay: PMID 32132706, PMID 32132707]

2. eukaryotic translation initiation factor 2alpha kinase activity, enabled by EIF2AK1 [direct assay: PMID 32132706, PMID 32132707]
   input: EIF2S1 [PMID 32132706, PMID 32132707]
   occurs in: cytosol [PMID 32132706, PMID 32132707]
   part of: HRI-mediated signaling [PMID 32132706, PMID 32132707]
   directly negatively regulates (-) step 3 (EIF2S1 cap-dependent translation initiation factor activity) [direct assay: PMID 32132706, PMID 32132707]

3. cap-dependent translation initiation factor activity, enabled by EIF2S1 [direct assay: PMID 16289705]
   occurs in: cytosol [GO_REF:0000024]
   part of: translational initiation [PMID 16289705]

Gene products: DELE1, EIF2AK1, EIF2S1